MNXR117578: Gcd10p-Gcd14p

Reaction: S-adenosyl-L-homocysteine (MNXM1102167) + H(+) (MNXM1) + an N1-methyladenine58 in tRNA (MNXM22224) = S-adenosyl-L-methionine (MNXM1363767) + an adenine58 in tRNA (MNXM22216)
Mass and charge balanced.
EC numbers: 2.1.1.220 (tRNA (adenine(58)-N(1))-methyltransferase)

The same reaction in each source database:
- MetaCyc RXN-12466: S-adenosyl-L-methionine + an adenine58 in tRNA => S-adenosyl-L-homocysteine + an N1-methyladenine58 in tRNA + H+
- ModelSEED rxn22929 (Gcd10p-Gcd14p; RXN-12466.c; Rv2118cp; S-adenosyl-L-methionine:tRNA (adenine58-N1)-methyltransferase; Trm61p-Trm6p; TrmI; tRNA (adenine58-N1)-methyltransferase; tRNA (m1A58) Mtase; tRNA (m1A58) methyltransferase; tRNA m1A58 methyltransferase): S-Adenosyl-L-methionine + tRNA-Adenine-58 = S-Adenosyl-homocysteine + H+ + tRNA-Containing-N1-MethylAdenine-58
- ModelSEED rxn22930 (Gcd10p-Gcd14p; RXN-12466.n; Rv2118cp; S-adenosyl-L-methionine:tRNA (adenine58-N1)-methyltransferase; Trm61p-Trm6p; TrmI; tRNA (adenine58-N1)-methyltransferase; tRNA (m1A58) Mtase; tRNA (m1A58) methyltransferase; tRNA m1A58 methyltransferase): S-Adenosyl-L-methionine + tRNA-Adenine-58 = S-Adenosyl-homocysteine + H+ + tRNA-Containing-N1-MethylAdenine-58
